Reaction: nitrite (MNXM107) + Cytochrome c2 (MNXM731962) + H2O (WATER) = hydroxylamine (MNXM730229) + Cytochrome c3 (MNXM731953) + O2 (MNXM735438)
Not balanced or not checked.
Compounds:
- nitrite (MNXM107; chebi:16301), NO2, charge -1, SMILES O=N[O-]
- Cytochrome c2 (MNXM731962; seedM:cpd00110), C42H42FeN8O8S2*4, charge -2, SMILES [*]NC(=O)[C@H](CSC(C)C1=C(C)C2=N/C1=C\C1=C(C)C(CCC(=O)[O-])=C3/C=C4\N=C(/C=C5/C(C)=C(C(C)SC[C@H](NC([*])=O)C(=O)N[*])/C(=C/2)N5[Fe]N13)C(C)=C4CCC(=O)[O-])NC([*])=O
- H2O (WATER; mnx:WATER), H2O, charge 0, SMILES [H]O[H]
- hydroxylamine (MNXM730229; chebi:15429), H3NO, charge 0, SMILES [H]ON([H])[H]
- Cytochrome c3 (MNXM731953; seedM:cpd00109), C42H42FeN8O8S2*4, charge -1, SMILES [*]NC(=O)[C@H](CSC(C)C1=C(C)C2=N/C1=C\C1=C(C)C(CCC(=O)[O-])=C3/C=C4\N=C(/C=C5/C(C)=C(C(C)SC[C@H](NC([*])=O)C(=O)N[*])/C(=C/2)N5[Fe+]N13)C(C)=C4CCC(=O)[O-])NC([*])=O
- O2 (MNXM735438; chebi:15379), O2, charge 0, SMILES O=O

The same reaction in each source database:
- ModelSEED: O2 + Cytochrome c3+ + Hydroxylamine = H2O + Nitrite + Cytochrome c2+

Names: hydroxylamine:oxygen oxidoreductase; hydroxylamine oxidase (cytochrome)
EC numbers: 1.7.3.6 (hydroxylamine oxidase (cytochrome))
Source identifiers: ModelSEED rxn40089
MetaNetX MNXR183321
